Organism: Homo sapiens
Assembly: Heterotrimer

Components:
RBBP4 (Histone-binding protein RBBP4, UniProt Q09028), 1 copy
CHAF1A (Chromatin assembly factor 1 subunit A, UniProt Q13111), 1 copy
CHAF1B (Chromatin assembly factor 1 subunit B, UniProt Q13112), 1 copy

PDB structures: 7y5l, 7y5k
Evidence: physical interaction evidence used in manual assertion (ECO:0000353); intact:EBI-1236705
References: PMID 14519857, PMID 10322140, PMID 37616371, PMID 9614144

Complex: Chromatin assembly factor 1 complex
Complex Portal accession: CPX-569
Also called: p150-p60-p48 complex; CAF-1; CAF1

Catalyzes de novo assembly of nucleosomes onto newly synthesized DNA, involved in chromatin assembly following both DNA replication and some forms of DNA repair. Binds modified histones H3 and H4 and deposits them as a tetramer, preferentially onto replicating DNA, in a step coupled to the replication process. This is followed by deposition of a pair of dimers of histones H2A and H2B mediated by other factor(s) in a process not necessarily coupled to DNA replication. CAF-1 facilitates right-handed DNA wrapping of H3-H4 tetramers. The histone core of nucleosomes consists of two copies of each of histones H2A, H2B, H3 and H4. CAF-1 nucleosome deposition is thought to be involved in heterochromatic silencing. CAF-1 is essential for S-phase progression in mammalian cells.

Properties: Active CAF-1 exists as a 6.5 S complex in G1, S and G2 phase nuclei. histone The H3-H4 heterodimer is bound by one CAF-1 complex mainly through the CHAF1B subunit and the acidic domain of the CHAF1A subunit. DNA appears to play a role in H3-H4 tetramer formation.

Gene Ontology: CAF-1 complex (GO:0033186); histone binding (GO:0042393); chromatin (GO:0000785); DNA replication-dependent chromatin assembly (GO:0006335)